Tubocurarine
Canis lupus familiaris, Comparative Toxicogenomics Database, MeSH D014403

Effects on cell and tissue processes:
- Tubocurarine results in decreased regulation of blood pressure, in Arteries (PMID 7188662)
- Tubocurarine results in increased regulation of heart rate, in Heart (PMID 7188662)
